Organism: Homo sapiens
Category: Metabolite Pathway / Drug Action

## Compounds and other labels in the diagram
Cinoxacin

Pathway: Cinoxacin Drug Metabolism Action Pathway (SMP0143265, PW144933)